Complement regulation of T cell immunity
Complement regulation of T cell immunity. Wing-hong Kwan, et al. Immunol Res. ;54(0):247-253. PMC4081859

a. During a cognate interaction between APC and T cell, signaling through B7 costimulatory moleules and CD28 triggers local complement component production and release by both cells (~1000 fold more is produced by the APC) along with a transient downregulation of cell surface DAF and upregulation of C3aR/C5aR. These conditions favor the local, spontaneous, activation of complement by the alternative pathway. Consequently, local levels of C3a and C5a increase which stimulate both partners through their respective receptors. b. C3aR/C5aR signaling on both APC and T cells activates the AKT pathway by phosphorylation (among other pathways). AKT activation on the APC stimulates maturation, cytokine production, and B7 costimulatory molecule expression. AKT activation on the T cell directly promotes IFNγ secretion, reduces susceptibility to apoptosis, and promotes cell proliferation. In this manner, C3aR/C5aR stimulation directly and indirectly promotes T cell maturation with an expanded effector repertoire.

Text mining of the figure suggests these Homo sapiens genes: CD28, TRD, TRB, APC, TRA, C5AR1, TRG, CD4, CD55, C5
